Organism: Homo sapiens
Type: enzyme
Location: Cell membrane; Multi-pass membrane protein; Cell junction; gap junction
General function: Involved in cell communication
Specific function: One gap junction consists of a cluster of closely packed pairs of transmembrane channels, the connexons, through which materials of low MW diffuse from one cell to a neighboring cell. May play a critical role in the physiology of hearing by participating in the recycling of potassium to the cochlear endolymph
Domains: Connexin (PF00029), Connexin43 (PF03508), Connexin_CCC (PF10582)

Associated metabolites:
8-Hydroxycarvedilol (PMID 16448880, 16563290)

Gene Ontology:
Component: connexon complex; protein complex; macromolecular complex
Function: transporter activity; transmembrane transporter activity
Process: heart development; cellular process; cell-cell signaling; organ development; anatomical structure development; developmental process; cell communication

References:
PMID 14574404, PMID 14702039, PMID 15489334, PMID 18083107, PMID 1696265, PMID 1646158, PMID 10581143, PMID 9430691, PMID 14702389, PMID 10764404, PMID 8873667, PMID 9155619, PMID 9443444, PMID 11741837, PMID 16112082, PMID 16816024, PMID 12457340, PMID 7715640, PMID 11470490, PMID 15108203, PMID 14974090, PMID 14729836, PMID 15637728, PMID 16222672, PMID 16219735, PMID 15978203, PMID 15757815, PMID 16378922, PMID 16813608, PMID 16709485, PMID 17509830, PMID 18161618, PMID 19338053

Protein: Gap junction alpha-1 protein (gene GJA1, UniProt P17302, HMDBP01740, locus 6q21-q23.2); also called Connexin-43, Cx43, Gap junction 43 kDa heart protein